Complex: FCN1-MASP2 lectin-protease complex
Organism: Homo sapiens
Complex Portal accession: CPX-6237
Also called: M-Ficolin complex; Ficolin-1 complex

Calcium-dependent pattern-recognition receptor and serine protease complex of the lectin pathway (LP) of complement activation. Activates the LP by binding sugar moieties and acetyl groups of pathogen-associated molecular patterns (PAMPs) displayed on microbes via the lectin FCN1 subcomplex. Binds preferentially to 9-O-acetylated 2-6-linked sialic acid derivatives and to various glycans containing sialic acid engaged in a 2-3 linkage. May also activate monocytes. Mainly present in peripheral blood leukocytes, monocytes and granulocytes. MASP2 protease is probably activated by cleavage by a MASP1 from a neighbouring FCN1-MASP1 complex (CPX-6172) and in turn cleaves and activates complement precursors C4 (P0C0L4) and C2 (P06681) to form C3 convertase complexes C4b2a-A (CPX-5675) and C4b2a-B (CPX-6156).

Properties: Three identical, fibrinogen-like coiled-coil helices of FCN1 form stable trimers that associate in their N-terminal half to form a stalk and terminate in a C-terminal globular domain. These trimers may further oligomerize through their N‐terminal regions. The collagen‐like triple helix domain provides the interaction site for MASPs. MASP1 protruding from FCN1-MASP1 complex (CPX-6172) probably binds and activates MSAP2 protease in this complex possibly forming a larger complex. MASP2 is activated by proteolytic cleavage into a heavy and light chain which remain bound to each other within the larger complex. MAp19 (sMAP) is an isoform of MASP2 (O00187-2) and may act as an accessory protein of this complex.

Gene Ontology: calcium ion binding (GO:0005509); extracellular space (GO:0005615); carbohydrate binding (GO:0030246); pattern recognition receptor activity (GO:0038187); extrinsic component of external side of plasma membrane (GO:0031232); cell surface pattern recognition receptor signaling pathway (GO:0002752); complement activation, lectin pathway (GO:0001867); serine-type endopeptidase activity (GO:0004252); proteolysis (GO:0006508); serine-type endopeptidase complex (GO:1905370); positive regulation of opsonization (GO:1903028)

Components:
1. MASP2 processed chain (Mannan-binding lectin serine protease 2, UniProt O00187-PRO_0000027599)
2. MASP2 processed chain (Mannan-binding lectin serine protease 2, UniProt O00187-PRO_0000027600)
3. FCN1 (Ficolin-1, UniProt O00602)

EC: 3.4.21
PDB structures: 2d39, 2jhh, 2jhm, 2jhi, 2jhl, 2jhk, 1szb
Evidence: biological system reconstruction evidence based on inference from background scientific knowledge used in manual assertion (ECO:0005547)
References: PMID 17897951, PMID 17148457, PMID 21037097, PMID 16116205, PMID 23386610, PMID 26489954